# hsa-miR-26b-3p

Organism: Homo sapiens
Source: miRTarBase
Content: experimentally tested microRNA to target interactions; genes are those of the organism named

Repressed targets with strong evidence (5):
- ESR1 (estrogen receptor 1): Luciferase reporter assay (site CCCTACTACCTGGAGAACGAG, CCCTACTACCACCTCTTGGAG); PMID 26723394
- CREB1 (cAMP responsive element binding protein 1): Luciferase reporter assay, Western blotting, qRT-PCR (site GAACAG); PMID 38597450
- PTEN (phosphatase and tensin homolog): Luciferase reporter assay, Western blotting, qRT-PCR; PMID 33634678
- POLR1H (RNA polymerase I subunit H): Luciferase reporter assay, Western blotting, Immunohistochemistry (IHC), qRT-PCR; PMID 31637871
- MT-CO2 (mitochondrially encoded cytochrome c oxidase II): Luciferase reporter assay, qRT-PCR, Western blot; PMID 28255114

Weak evidence from CLASH, PMID 23622248 (4):
- ANAPC5 (anaphase promoting complex subunit 5)
- GDE1 (glycerophosphodiester phosphodiesterase 1)
- LDLR (low density lipoprotein receptor)
- LGALS3BP (galectin 3 binding protein)

Weak evidence from HITS-CLIP, PMID 19536157 (3):
RNPEPL1 SLC25A33 PSME3

Weak evidence from HITS-CLIP, PMID 23313552 (3):
KCND3, PPP1R11, NCR3LG1

Weak evidence from HITS-CLIP, PMID 23824327 (19):
SNX27 FPR1 C1orf210 ABCG8 SERPINA3 TPI1 CRLS1 EPHX2 ZNF793 CACNG2 NCK1 NEURL1B NAV1 MRS2 KCNIP3 MEAK7 SRD5A1 RCAN1 FBXL20

Weak evidence from HITS-CLIP, PMID 27418678 (1):
ANO8

Weak evidence from PAR-CLIP, HITS-CLIP, PMID 21572407 (1):
- FGF2 (fibroblast growth factor 2)

Weak evidence from PAR-CLIP, PMID 20371350 (2):
- ABHD17C (abhydrolase domain containing 17C, depalmitoylase)
- FEM1B (fem-1 homolog B)

Weak evidence from PAR-CLIP, PMID 21572407 (4):
PITPNB GJD3 ASXL2 LIFR

Weak evidence from PAR-CLIP, PMID 22012620 (5):
MTRNR2L10, MTRNR2L11, MTRNR2L3, MTRNR2L7, TP53INP1

Weak evidence from PAR-CLIP, PMID 22100165 (4):
- PRKAA2 (protein kinase AMP-activated catalytic subunit alpha 2)
- PRR3 (proline rich 3)
- ST13 (ST13 Hsp70 interacting protein)
- UBE2Q1 (ubiquitin conjugating enzyme E2 Q1)

Weak evidence from PAR-CLIP, PMID 22291592 (1):
SLC7A5P2

Weak evidence from PAR-CLIP, PMID 23446348 (1):
PDCD10

Weak evidence from PAR-CLIP, PMID 26701625 (3):
- EIF5A2 (eukaryotic translation initiation factor 5A2)
- FOXK1 (forkhead box K1)
- TRIR (telomerase RNA component interacting RNase)

Weak evidence from PAR-CLIP, PMID 27292025 (3):
RNFT2, BARHL1, NCAM2
